sulfoquinovosyl diacylglycerol biosynthesis (MetaCyc pathway; reactions matched in BKMS-react)

- UDP-sulfoquinovose synthase (EC 3.13.1.1) [Arabidopsis thaliana SQD1]: UDP-alpha-D-sulfoquinovopyranose + H2O = UDP-alpha-D-glucose + sulfite
   note: Requires NAD+, multi-step reaction; natural substrates, multi-step reaction
   ids: KEGG R05775; MetaCyc RXN-1223; BRENDA BR36952
- no enzyme assigned;  (EC 2.4.1.M2): UDP-6-sulfoquinovose + 1,2-Diacyl-sn-glycerol <=> Sulfoquinovosyldiacylglycerol + UDP
   note: natural substrates, generic
   ids: KEGG R06867; MetaCyc RXN-1224
Gene names in square brackets are Swiss-Prot proteins with that EC number.